Pathway figure: EREG/EGFR Pathway in Tumor Progression
Paper: The Role of EREG/EGFR Pathway in Tumor Progression. Wan-Li Cheng, et al. Int J Mol Sci. 2021 Dec;22(23):12828. PMC8657471, F2
Candidate Homo sapiens genes, from OCR of the figure and alias matching: SRC, EGFR, EREG, RAB27B, AREG, MTOR, STAT3, JAK2, HK2, PDK1
Candidate Mus musculus genes, from OCR of the figure and alias matching: Src, Egfr, Ereg, Rab27b, ras, Areg, Mtor, Stat3, Jak2, Hk2, Pdk1

Caption: The EGFR/ERBB signaling pathway mediated by EREG leads to the cancer development and distinct drug response. G-protein-coupled receptor (GPCR) activation induces the cleavage of transmembrane epiregulin (EREG) protein and then secretes mature EREG. Soluble EREG binds to ERBB, such as epidermal growth factor receptor (EGFR) and ERBB4, which initiate the downstream signaling cascade, whereas the ligand protein is cleaved by a disintegrin and metalloproteinase enzyme (ADAM). The homodimerized or heterodimerized ERBB activate RAS (rat sarcoma)/RAF (rapidly accelerated fibrosarcoma) and phosphatidylinositol-4,5-bisphosphate 3-kinase (PI3K)/AKT (a serine/threonine protein kinase) signaling cascades and synergistically activate, signal transducer and activator of transcription (STAT) 3 signaling pathways, which then induced the upregulation of EREG downstream signaling pathways. Oncogenic mutations in EGFR, KRAS, or BRAF genes in non-small cell lung cancer (NSCLC) cells lead to the constitutive activation of the downstream signaling, which in turn upregulates EREG expression. Treatment with anti-EGFR antibodies, such as cetuximab or panitumumab, in patients with metastatic colorectal cancer (mCRC) with wild-type RAS improved patient outcomes. EREG overexpression was found in wild-type, mutant EGFR (mtEGFR), or mutant BRAF (mtBRAF) NSCLC cells that are sensitive to anti-EREG antibodies or an EGFR-tyrosine kinase inhibitor (EGFR-TKI, gefitinib or erlotinib). EREG might diminish TKI-induced NSCLC cell apoptosis through EGFR/ERBB2 and AKT signaling pathways. However, the low-level expression of AREG and EREG in CRC cells indicates that tumors are less dependent on EGFR, which is particularly prone to cause EGFR inhibitors resistance. Aberrant genetic alterations, including mutant RAS (mtRAS) and mtBRAF in CRC, induce resistance to anti-EGFR therapy. Low EREG expression was caused by aberrant histone modification and DNA methylation in a subset of cancer patients, such as those with gastric cancer, which cause resistance to anti-EGFR therapy. The miR-186-3p/EREG axis as a key regulatory pathway can induce the Warburg effect through EGFR signal activation, thereby increasing the expression of glycolytic genes, including glucose transporter 3 (GLUT3), hexokinase 2 (HK2), and pyruvate dehydrogenase kinase 1 (PDK1) in breast cancer cells resistant to tamoxifen. In addition, Rab27b mediates radioresistance in highly malignant glioblastoma (GBM) cells through the EREG-mediated paracrine pathway.
